Organism: Escherichia coli K-12 MG1655
Source: RegulonDB 14.5
Location: 3941808-3946819, forward strand
Promoter sequences: the transcription start is the capital letter

Genes in order:
1. rrsC (b3756): 16S ribosomal RNA
2. gltU (b3757): tRNA-Glu(UUC)
3. rrlC (b3758): 23S ribosomal RNA
4. rrfC (b3759): 5S ribosomal RNA

Transcription units:
- rrsC, gltU, rrlC, rrfC, from promoter rrsCp1 (sigma70), start -292 from rrsC, sequence cagaaaattattttaaatttcctcttgtcaggccggaataactccctataatgcgccaccActgacacggaacaacggcaa; activated by Fis; repressed by ppGpp, DksA, DksA-ppGpp, NhaR-Na+, Lrp-L-leucine; ends at a mapped terminator. Weak evidence, PMID 12504278, 14526030, 15568992, 15686546, 15590778, 2434021, 8531889, 7517053, 35552441.
- rrsC, gltU, rrlC, rrfC, from promoter rrsCp2 (sigma70), start -175 from rrsC, sequence ccggcagagaaagcaaaaataaatgcttgactctgtagcgggaaagcgtattatgcacacCccgcgccgctgagaaaaagc; repressed by NhaR-Na+; ends at a mapped terminator. Weak evidence, PMID 12504278, 14526030, 15568992, 15686546, 15590778, 2434021, 31964733, 8531889, 7517053, 35552441.
- rrsC, gltU, rrlC, rrfC, from promoter rrsCp (sigma32), start -292 from rrsC, sequence cagaaaattattttaaatttcctcttgtcaggccggaataactccctataatgcgccaccActgacacggaacaacggcaa; activated by Fis; repressed by DksA-ppGpp, DksA, ppGpp, H-NS, Lrp-L-leucine; ends at a mapped terminator. Weak evidence, PMID 12504278, 14526030, 15568992, 15686546, 15590778, 2434021, 8531889, 7517053, 35552441.

Operon: rrsC-gltU-rrlC-rrfC
